Organism: Homo sapiens
Source: UniProt family, family

Members (4):
1. NEU1, NEU2, NEU3, NEU4

Category: Glycosyl hydrolase 33